Organism: Homo sapiens

Regulation collected from pathway and interaction resources:
1. CSNK2A1+CSNK2B complex acts on [this gene product] [SPIKE; PMID 11584304]
2. PPP1R3B (Protein phosphatase 1 regulatory subunit 3B) activates [this gene product] [SIGNOR, Wang; PMID 36551183]
3. PPP1R3C (Protein phosphatase 1 regulatory subunit 3C) activates [this gene product] [SIGNOR, Wang; PMID 36551183]
4. PRKAA1+PRKAA2+PRKAB1+PRKAB2+PRKAG1+PRKAG2+PRKAG3 complex inhibits [this gene product] [SIGNOR; PMID 22233421]
5. PRKAG2 (5'-AMP-activated protein kinase subunit gamma-2) acts on [this gene product] [SIGNOR; PMID 22233421]
6. Signalling regulators without a cited paper, each inhibits [this gene product]: GSK3B [Wang]
7. Signalling regulators without a cited paper, each activates [this gene product]: PPP1CA, PPP1CB, PPP1CC, PPP1R3A, PPP1R3D [Wang]
8. Signalling regulators without a cited paper, each acts on [this gene product]: PRKAA1 [iPTMnet]
9. AR (Androgen receptor) regulates transcription of [this gene product] [HTRIdb; PMID 20610535]
10. FOXP3 (Forkhead box protein P3) regulates transcription of [this gene product] [HTRIdb; PMID 20554955]
11. PPARA (Peroxisome proliferator-activated receptor alpha) induces transcription of [this gene product] [ExTRI, NTNU.Curated; PMID 17437057]
12. PPARD (Peroxisome proliferator-activated receptor delta) represses transcription of [this gene product] [ExTRI, GEREDB, NTNU.Curated; PMID 17437057]
13. PPARG (Peroxisome proliferator-activated receptor gamma) induces transcription of [this gene product] [ExTRI, NTNU.Curated; PMID 17437057]
14. Phosphorylation at Ser8 by PRKAG2 [SIGNOR; PMID 22233421]; PRKAG1 [SIGNOR; PMID 22233421]; PRKAG3 [SIGNOR; PMID 22233421]; PRKAA1 [SIGNOR; PMID 22233421]; PRKAB1 [SIGNOR; PMID 22233421]; PRKAB2 [SIGNOR; PMID 22233421]; PRKAA2 [SIGNOR; PMID 22233421]

Intercellular roles and location: intracellular

Target: GYS2
Identifier: P54840
Protein name: Glycogen [starch] synthase, liver